SMCHD1 (Homo sapiens): relations recorded in Comparative Toxicogenomics Database
This database curates links between chemicals and genes. Its gene-to-gene pairs are inferred by rule, often only because both genes are linked to the same chemical, so the cited papers may not show a direct effect.

SMCHD1 has its expression controlled by FGF2 [PMID 37664457]; NOG [PMID 27188386].
SMCHD1 has its state changed by AQP7 [PMID 11972053, 32406909]; AQP9 [PMID 11972053, 19341753, 32406909]; AS3MT [PMID 28537708, 32406909]; CTSL [PMID 23968587, 32406909]; GSTO1 [PMID 16930657, 32406909]; OGA; PNP [PMID 12928150, 19248796, 32406909]; SLCO1B1 [PMID 16479312, 32406909].
SMCHD1 is affected by (-)-demecolcine [PMID 23649840]; 2,4,6-tribromophenol [PMID 31675489]; 2,4-dibromophenyl 2,4,6-tribromophenyl ether [PMID 31675489]; 3,3',5,5'-tetrabromobisphenol A [PMID 31675489]; 5-fluorouracil [PMID 16510598]; Arsenic Trioxide [PMID 20458559]; CGP 52608 [PMID 28238834]; FR900359 [PMID 37730182]; Resveratrol [PMID 23557933]; Selenium [PMID 19244175]; Vitamin E [PMID 19244175]; acrolein [PMID 32699268]; aflatoxin M1 [PMID 30928695]; alpha-pinene [PMID 32699268]; aristolochic acid A [PMID 33212167]; arsenite(3-) [PMID 32406909]; benzo[a]pyrene [PMID 27901495]; benzo[a]pyrene diol epoxide I [PMID 19150397]; butanal [PMID 26079696]; cisplatin [PMID 27392435]; clorgyline [PMID 19691856]; cypermethrin [PMID 36063984]; decabromodiphenyl ether [PMID 31675489]; dorsomorphin [PMID 27188386]; enzyme inhibitor [PMID 23301498].
SMCHD1 is affected by geldanamycin [PMID 26705709]; gold molecular entity [PMID 34973136]; irinotecan [PMID 18927307]; ivermectin [PMID 32959892]; methylparaben [PMID 31745603]; nickel atom [PMID 24768652, 25583101]; ozone [PMID 32699268]; perfluorooctane-1-sulfonic acid [PMID 27153767, 37528559]; polychlorobiphenyl [PMID 21334430]; sunitinib [PMID 31533062]; thimerosal [PMID 27188386]; trichostatin A [PMID 27188386]; valproic acid [PMID 29154799]; volatile organic compound [PMID 32699268]; vorinostat [PMID 27188386].
SMCHD1 is in a complex with G3BP1; RORA.